Ortholog: ets translocation variant 1
KEGG ortholog K09431
Symbol: ETV1

## Pathways
  Transcriptional misregulation in cancer (map05202)

## Diseases
  Prostate cancer (H00024)
  Ewing sarcoma (H00035)

## Functional classification
  KEGG Orthology (KO) > Brite Hierarchies > Protein families: genetic information processing > Transcription factors
  Transcription factors > Eukaryotic type > Helix-turn-helix > Tryptophan clusters Ets-type

## Genes in model organisms
  Homo sapiens (human): ETV1
  Mus musculus (house mouse): Etv1, Gm5454
  Rattus norvegicus (rat): Etv1
  Danio rerio (zebrafish): etv1

## References
  Tu JJ et al. Gene fusions between TMPRSS2 and ETS family genes in prostate cancer: frequency and transcript variant analysis by RT-PCR and FISH on paraffin-embedded tissues. Mod Pathol 20:921-8 (2007) doi:10.1038/modpathol.3800903
  Monte D et al. Molecular characterization of the ets-related human transcription factor ER81. Oncogene 11:771-9 (1995) PMID:7651741
  Brown TA and McKnight SL. Specificities of protein-protein and protein-DNA interaction of GABP alpha and two newly defined ets-related proteins. Genes Dev 6:2502-12 (1992) PMID:1340465
